Text mining of the figure suggests these Homo sapiens genes: NCAPG2

Caption: Representation of metabolic pathways of two lactate shuttles within the central nervous system. (1) The astrocyte–neuron lactate shuttle (ANLS; green pathway) operates under normal physiological conditions with astrocytes responding to glutamatergic activation by increasing their rate of glucose utilization and release of lactate in the extracellular space, making the lactate available for neurons to sustain their energy demands. (2) The astrocyte–microglia lactate shuttle (AMLS; red pathway) proposed for tuberculous meningitis (TBM). Astrocytes respond to signaling from Mycobacterium tuberculosis (Mtb)-infected microglia by increasing glucose mobilization, leading to increased extracellular lactate, reflected in increased cerebrospinal fluid (CSF) lactate levels. Lactate used by microglia as an additional energy source for reactive oxygen species (ROS) production aimed at destroying the invading Mtb.
Paper: Lactate Shuttles in Neuroenergetics—Homeostasis, Allostasis and Beyond. Shayne Mason. Front Neurosci. 2017;11:43. PMC5288365, F2
Pathway figure: Representation of metabolic pathways of two lactate shuttles within the central nervous system
